xylogalacturonan biosynthesis

Source: MetaCyc pathway diagram

Identifier: PWY-5980

Processes:
1. UDP-α-D-xylose + a homogalacturonan => a xylogalacturonan + UDP + H+
   catalysed by: xylogalacturonan β-1,3-xylosyltransferase [Golgi apparatus]
